SynGO synapse annotation of Rpl9
GO-CAM causal activity model. Organism: Mus musculus.
Rationale: 18/5/2018 Pim rule: NAS_CPLX_1 rationale: Ribosomes are present in the axonal compartment (Fig.1, RL22 used as marker protein using the RiboTag mouse line; electron and fluorescence microscopy) and protein translation is shown to occur in this compartment (PMID:27321671). RL9 is a generally accepted constituent of the ribosome. No functions of RL9 are known independent from the ribosomal complex. Inference to term "ribosome (GO:0005840)" part_of "presynapse (GO:0098793)" is trivial. C_ref CC: SynGO ID #1681 ("presynaptic ribosome") P_inf CC: SynGO ID #635 Complex membership: RL9 protein is a fixed member of the 60S ribosomal subunit complex. - Shown in crystal structure (PMID:28138070, Fig.1, name:ul6) - GO annotations to "structural constituent of ribosome (GO:0003735)" (ISO and IEA). Experimental description: Briefly adult mouse brains (2-16 months, 20 animals, 10 g wet weight) were homogenized ... p. 915

Annotated activities:
1. activity of Rpl9 [author statement without traceable support: PMID 16452087]
   occurs in: ribosome (part of presynapse) [PMID 16452087]

Gene products: Rpl9